Reaction: D-sedoheptulose-7-phosphate phosphate-lyase (cyclizing; 2-epi-valiolone-forming)
KEGG reaction R11327

Equation:
Sedoheptulose 7-phosphate <=> 2-epi-Valiolone + Orthophosphate

Compounds:
- Orthophosphate (C00009, H3PO4)
- Sedoheptulose 7-phosphate (C05382, C7H15O10P)
- 2-epi-Valiolone (C21282)

Substrate-product pairs:
- Sedoheptulose 7-phosphate / 2-epi-Valiolone (RC03415)

Enzymes:
- 2-epi-valiolone synthase (EC 4.2.3.155)

Cross-references:
- RHEA: 49567
